Caption: MAP Kinase pathway. The mitogen-activated protein kinase (MAPK) cascades are signal transduction pathways that involve a chain of three kinases activating each other in a series (MAPKKK, MAPKK, and MAPK). The result of phosphorylation of various MAP kinase isoforms is the activation of the three main MAP kinases: ERK (extracellular signal-related kinase), p38 MAPK, and JNK (c-Jun NH2-terminal kinase). Cell division, migration, and survival generally involve ERK signaling. Cellular stress activates the p38 MAPK and JNK pathways. The p38 MAPK pathway mediates transcription and cell motility. JNK signaling regulates apoptosis and inflammation. Flavonoids’ immunomodulatory properties may be related to a direct inhibitory effect on the kinases themselves or by modulation of signal transduction events upstream of the relevant MAPK pathways.
Paper: Flavonoids in Inflammatory Bowel Disease: A Review. Teresa Vezza, et al. Nutrients. 2016 Apr;8(4):211. PMC4848680, F6
Pathway figure: MAP Kinase pathway
